Caption: Overview of NAD+ metabolism. (A) NAD+biosynthetic and salvage pathways in E. coli. (B) Schematic representation of the linkage between NAD+ biosynthesis and the transport pathway. Dashed lines show the NAD+ transport model in chloroplasts and mitochondria, discovered in eukaryotes S. cerevisiae and A. thaliana; solid lines refer to the NAD+metabolic pathway and transport pathway in prokaryotes E. coli and Chlamydia, respectively. Abbreviations: ASP, asparate; DHAP, dihydroxyacetone phosphate; ImASP, imino asparate; QA, quinolinate; NA, nicotinate; NM, nicotinamide; NMN, nicotinamide mononucleotide; NmR, nicotinamide ribonucleoside; NaR, nicotinate ribonucleoside; NAMN, nicotinic acid mononucleotide; dNAD, deamino NAD+; Ade, adenosine. Enzymes: NadB, l-aspartate oxidase; NadA, quinolinate synthetase; NadC, quinolinate phosphoribosyltransferase; NadD, NAMN adenyltransferase; NadE, NAD+ synthetase; UshA, NMN glycohydrolase; DeoD, purine-nucleoside phosphorylase PncA, Nm deamidase; PncB, NA phosphoribosyltransferase; NudC, NAD+ pyrophosphatase; NadK, NAD+ kinase. ScNDT1 and ScNDT2, NAD+ carriers NDT1 and NDT2 from S. cerevisiae; AtNDT1 and AtNDT2, NAD+ carriers NDT1 and NDT2 from A. thaliana.
Paper: Determining the Extremes of the Cellular NAD(H) Level by Using an Escherichia coli NAD+-Auxotrophic Mutant . Yongjin Zhou, et al. Appl Environ Microbiol. 2011 Sep;77(17):6133-6140. PMC3165392, F1
Pathway figure: Overview of NAD+ metabolism
